A drug

Properties:
Formula: C36H60O2
Exact mass: 524.4593
Mol weight: 524.8604

Efficacy:
Supplement (vitamin A), Retinoic acid receptor (RAR) agonist

Targets:
NR1B (RAR)

Metabolism:
Enzyme: CYP2C8

Class:
Vitamin and mineral
DG01604  Retinol derivative
Metabolizing enzyme substrate
DG02918  CYP2C8 substrate

Name of this drug: Retinol palmitate (JP18)
KEGG drug D00164
Also called: Aquasol A (TN)

Classification:
Anatomical Therapeutic Chemical (ATC) classification > A ALIMENTARY TRACT AND METABOLISM > A11 VITAMINS > A11C VITAMIN A AND D, INCL. COMBINATIONS OF THE TWO > A11CA Vitamin A, plain > A11CA01 Retinol (vit A)
Anatomical Therapeutic Chemical (ATC) classification > D DERMATOLOGICALS > D10 ANTI-ACNE PREPARATIONS > D10A ANTI-ACNE PREPARATIONS FOR TOPICAL USE > D10AD Retinoids for topical use in acne > D10AD02 Retinol
Anatomical Therapeutic Chemical (ATC) classification > R RESPIRATORY SYSTEM > R01 NASAL PREPARATIONS > R01A DECONGESTANTS AND OTHER NASAL PREPARATIONS FOR TOPICAL USE > R01AX Other nasal preparations > R01AX02 Retinol
Anatomical Therapeutic Chemical (ATC) classification > S SENSORY ORGANS > S01 OPHTHALMOLOGICALS > S01X OTHER OPHTHALMOLOGICALS > S01XA Other ophthalmologicals > S01XA02 Retinol
Therapeutic category of drugs in Japan > 3  Agents affecting metabolism > 31  Vitamins > 311  Vitamins A and D preparations > 3111  Synthetic vitamin A preparations
Classification of Japanese OTC drugs > Nourishing tonics and health supplements > 32 Vitamin A based drugs
Classification of Japanese OTC drugs > Nourishing tonics and health supplements > 43 Vitamin containing supplements
Classification of Japanese OTC drugs > Agents for ophthalmologic use > 62 General eye drops
Risk category of Japanese OTC drugs > Designated second-class OTC drugs > Inorganic and organic chemicals > Retinol palmitate
Risk category of Japanese OTC drugs > Second-class OTC drugs > Inorganic and organic chemicals > Retinol palmitate
Risk category of Japanese OTC drugs > Third-class OTC drugs > Inorganic and organic chemicals > Retinol palmitate
Drug groups > Vitamin and mineral > DG01604  Retinol derivative > DG00123  Retinol (vit A)
Drug groups > Metabolizing enzyme substrate > DG02918  CYP2C8 substrate > DG00123  Retinol (vit A)
Target-based classification of drugs > Nuclear receptors > Thyroid hormone like receptors > Retinoic acid receptor (RAR) > NR1B (RAR)
Drugs listed in the Japanese Pharmacopoeia > Chemicals
Drug metabolizing enzymes and transporters [br08309.html] > Drug metabolizing enzymes

Comment:
Same as: C02588
Therapeutic category: 3111
ATC code: A11CA01 D10AD02 R01AX02 S01XA02
Chemical structure group: DG00123
Product (DG00123): D06543<JP> D00164<JP/US>
Product (mixture): D08830<JP>

Cross-references:
CAS: 79-81-2
PubChem: 7847232
ChEBI: 17616
LigandBox: D00164
NIKKAJI: J3.849K
